CFHR4 (Homo sapiens): relations recorded in Comparative Toxicogenomics Database
This database curates links between chemicals and genes. Its gene-to-gene pairs are inferred by rule, often only because both genes are linked to the same chemical, so the cited papers may not show a direct effect.

CFHR4 is affected by CGP 52608 [PMID 28238834]; MeIQx [PMID 20816883]; N-Nitrosopyrrolidine [PMID 32234424]; O-methyleugenol [PMID 32234424]; PhIP [PMID 20816883]; benzo[a]pyrene [PMID 27901495, 32234424]; bisphenol A [PMID 31715268]; methylmercury chloride [PMID 28001369]; perfluorononanoic acid [PMID 32588087]; silicon dioxide [PMID 23806026, 25895662]; sodium arsenite [PMID 29301061].
CFHR4 is in a complex with RORA.